Kinetic measurements of one enzymatic reaction
Streptomyces collinus: Acting on the CH-CH group of donors (EC 1.3), chcA (P95727). Source: Cloning and characterization of the gene encoding 1-cyclohexenylcarbonyl coenzyme A reductase from Streptomyces collinus (PMID 8955309).
  forward direction; recombinant; pH 7.3; Km(5-Hydroxycyclohex-1-ene-1-carboxyl-CoA) 3e-05 ± 1e-05 M, Vmax 8.833e-05 ± 8.333e-06 mol s^-1 g^-1

Reaction: H+ + NADPH + 5-Hydroxycyclohex-1-ene-1-carboxyl-CoA <-> NADP+ + 5-Hydroxycyclohexane-1-carboxyl-CoA (SABIO-RK)
MetaNetX Reaction: MNXR131976